DAK1 (SGD:S000004535)
GO-CAM causal activity model. Organism: Saccharomyces cerevisiae S288C.

Annotated activities:
- DAK1 has glycerone kinase activity [mutant phenotype: PMID 12401799]
- DAK1 acts in glycerol catabolic process [genetic interaction: PMID 22979944]
Other statements:
- DAK1 (located in cytoplasm) [high throughput direct assay: PMID 14562095]